Curated chemical-gene interactions, Comparative Toxicogenomics Database
Organism: Rattus norvegicus

The compound results in decreased expression of mRNA:
- Ccl2, Il1b, Selp, Tgfb1, Tnf (PMID 15681303)

The compound results in increased expression of mRNA:
- Nos2, Wt1 (PMID 21443142)
- Nos3 (PMID 15681303)

The compound results in increased expression of protein:
- Abcc2, Abcc3 (PMID 24909372)

The compound results in decreased expression of:
- Cyba, Cybb (PMID 21562509)

The compound affects the phosphorylation of protein:
- Akt1 (PMID 27815113)

The compound results in increased activity of protein:
- Cat (PMID 20146376)

The compound affects the expression of protein:
- Mb (PMID 27815113)

The compound results in decreased expression of protein:
- Slco1a4 (PMID 24909372)

The compound results in increased expression of:
- Sod1 (PMID 21562509)

Interactions in context:
- [Cyclosporine results in decreased activity of ABCB11 protein] which results in decreased secretion of the compound (PMID 19853032)
- [Glyburide results in decreased activity of ABCB11 protein] which results in decreased secretion of the compound (PMID 19853032)
- [Troglitazone results in decreased activity of ABCB11 protein] which results in decreased secretion of the compound (PMID 19853032)
- ABCC2 protein affects the secretion of the compound (PMID 19853032)
- ABCC2 protein binds to and results in increased uptake of the compound analog (PMID 23562342)
- [Benzbromarone results in decreased activity of ABCC2 protein] which results in decreased secretion of the compound (PMID 19853032)
- [Probenecid results in decreased activity of ABCC2 protein] which results in decreased secretion of the compound (PMID 19853032)
- the compound analog inhibits the reaction [ABCC2 protein binds to and results in increased uptake of 5(6)-carboxy-2',7'-dichlorofluorescein] (PMID 23562342)
- the compound promotes the reaction [ABCC2 protein results in increased export of 5(6)-carboxy-2',7'-dichlorofluorescein] (PMID 24909372)
- [Sulfasalazine results in decreased activity of ABCC2 protein] which results in decreased secretion of the compound (PMID 19853032)
- [Novobiocin results in decreased activity of ABCG2 protein] which results in decreased secretion of the compound (PMID 19853032)
- [Piracetam co-treated with the compound] inhibits the reaction [[Sodium Chloride, Dietary co-treated with Cholesterol, Dietary co-treated with Coconut Oil] results in increased activity of ACHE protein] (PMID 28441890)
- the compound inhibits the reaction [[Sodium Chloride, Dietary co-treated with Cholesterol, Dietary co-treated with Coconut Oil] results in increased activity of ACHE protein] (PMID 28441890)
- the compound inhibits the reaction [Isoproterenol results in increased expression of BAX mRNA] (PMID 32007421)
- [the compound co-treated with Isoproterenol] inhibits the reaction [Interleukin-6 results in increased expression of CAT protein] (PMID 32007421)
- the compound inhibits the reaction [Isoproterenol results in decreased activity of CAT protein] (PMID 32007421, 35130744)
- [[[the compound results in decreased expression of CYBB] co-treated with [the compound results in decreased expression of CYBA]] co-treated with [the compound results in increased expression of SOD1]] results in decreased abundance of Reactive Oxygen Species (PMID 21562509)
- the compound inhibits the reaction [Isoproterenol results in decreased expression of NFE2L2 mRNA] (PMID 32007421, 35130744)
- the compound inhibits the reaction [Isoproterenol results in increased expression of NOS2 mRNA] (PMID 32007421, 35130744)
- Fusidic Acid inhibits the reaction [SLCO1A4 protein results in increased uptake of the compound] (PMID 26888941)
- SLCO1A4 protein results in increased uptake of the compound (PMID 26888941)
- Fusidic Acid inhibits the reaction [SLCO1B2 protein results in increased uptake of the compound] (PMID 26888941)
- SLCO1B2 protein results in increased uptake of the compound (PMID 26888941)
- the compound inhibits the reaction [Isoproterenol results in increased expression of TNF protein] (PMID 32007421, 35130744)
- the compound inhibits the reaction [Isoproterenol results in increased expression of TNNI3 protein] (PMID 32007421, 35130744)

Effects on cell and tissue processes:
- [the compound co-treated with Piracetam] inhibits the reaction [[[Sodium Chloride, Dietary co-treated with Cholesterol, Dietary co-treated with Coconut Oil] affects amyloid-beta metabolic process] which results in increased abundance of amyloid beta-protein (1-42)], in Serum (PMID 28441890)
- [the compound co-treated with Piracetam] inhibits the reaction [[[Sodium Chloride, Dietary co-treated with Cholesterol, Dietary co-treated with Coconut Oil] affects amyloid-beta metabolic process] which results in increased abundance of amyloid beta-protein (1-42)], in Brain (PMID 28441890)
- the compound inhibits the reaction [[[Sodium Chloride, Dietary co-treated with Cholesterol, Dietary co-treated with Coconut Oil] affects amyloid-beta metabolic process] which results in increased abundance of amyloid beta-protein (1-42)], in Serum (PMID 28441890)
- the compound inhibits the reaction [[[Sodium Chloride, Dietary co-treated with Cholesterol, Dietary co-treated with Coconut Oil] affects amyloid-beta metabolic process] which results in increased abundance of amyloid beta-protein (1-42)], in Brain (PMID 28441890)
- Ascorbic Acid inhibits the reaction [the compound results in decreased androgen biosynthetic process] (PMID 28729172)
- the compound results in decreased androgen biosynthetic process (PMID 28729172)
- the compound results in decreased apoptotic process, in Kidney (PMID 21443142)
- the compound affects ATP biosynthetic process, in Muscles (PMID 27815113)
- the compound affects bilirubin transport, in Hepatocytes, Cells, Cultured (PMID 24909372)
- the compound inhibits the reaction [Isoproterenol results in decreased cell redox homeostasis], in Myocardium (PMID 32007421)
- the compound inhibits the reaction [[Isoproterenol results in decreased cell redox homeostasis] which results in decreased abundance of Antioxidants], in Myocardium (PMID 32007421)
- the compound results in decreased cholesterol biosynthetic process, in Lens, Crystalline, Cells, Cultured (PMID 34890705)
- [the compound results in decreased cholesterol biosynthetic process] which results in decreased abundance of Cholesterol, in Lens, Crystalline, Cells, Cultured (PMID 34890705)
- [the compound co-treated with Piracetam] inhibits the reaction [[[Sodium Chloride, Dietary co-treated with Cholesterol, Dietary co-treated with Coconut Oil] affects cholesterol metabolic process] which results in increased abundance of Cholesterol], in Serum (PMID 28441890)
- the compound inhibits the reaction [[[Sodium Chloride, Dietary co-treated with Cholesterol, Dietary co-treated with Coconut Oil] affects cholesterol metabolic process] which results in increased abundance of Cholesterol], in Serum (PMID 28441890)
- the compound inhibits the reaction [Isoproterenol results in increased creatine kinase activity], in Serum (PMID 35130744)
- the compound results in increased creatine kinase activity, in Serum (PMID 27815113)
- the compound results in increased establishment of cell polarity, in Hepatocytes, Cells, Cultured (PMID 24909372)
- the compound inhibits the reaction [Isoproterenol results in decreased glutathione transferase activity], in Tissues (PMID 35130744)
- the compound inhibits the reaction [[Isoproterenol results in increased negative regulation of transferase activity] which results in decreased glutathione transferase activity], in Myocardium (PMID 32007421)
- the compound affects lactate dehydrogenase activity, in Muscles (PMID 27815113)
- the compound inhibits the reaction [Isoproterenol results in increased L-aspartate:2-oxoglutarate aminotransferase activity], in Serum (PMID 35130744)
- the compound inhibits the reaction [[Isoproterenol affects lipid catabolic process] which results in increased abundance of Malondialdehyde], in Heart (PMID 35130744)
- the compound inhibits the reaction [Isoproterenol results in increased lipid oxidation], in Myocardium (PMID 32007421)
- the compound inhibits the reaction [[Isoproterenol results in increased lipid oxidation] which results in increased abundance of Malondialdehyde], in Myocardium (PMID 32007421)
- [the compound co-treated with Piracetam] inhibits the reaction [[Sodium Chloride, Dietary co-treated with Cholesterol, Dietary co-treated with Coconut Oil] results in decreased locomotion involved in locomotory behavior] (PMID 28441890)
- the compound inhibits the reaction [[Sodium Chloride, Dietary co-treated with Cholesterol, Dietary co-treated with Coconut Oil] results in decreased locomotion involved in locomotory behavior] (PMID 28441890)
- the compound affects maintenance of lens transparency, in Lens, Crystalline, Cells, Cultured (PMID 34890705)
- Ascorbic Acid inhibits the reaction [the compound results in decreased male gonad development] (PMID 28729172)
- the compound results in decreased male gonad development (PMID 28729172)
- Ascorbic Acid inhibits the reaction [the compound affects membrane lipid catabolic process], in Testis (PMID 30240002)
- the compound affects membrane lipid catabolic process, in Testis (PMID 30240002)
- Ascorbic Acid inhibits the reaction [the compound results in increased negative regulation of glutathione peroxidase activity], in Testis (PMID 30240002)
- the compound results in increased negative regulation of glutathione peroxidase activity, in Testis (PMID 30240002)
- Ascorbic Acid inhibits the reaction [the compound results in increased negative regulation of testosterone biosynthetic process], in Testis (PMID 30240002)
- the compound results in increased negative regulation of testosterone biosynthetic process, in Testis (PMID 30240002)
- the compound inhibits the reaction [Isoproterenol results in increased negative regulation of transferase activity], in Myocardium (PMID 32007421)
- the compound inhibits the reaction [[Isoproterenol affects nitric oxide metabolic process] which results in increased abundance of Nitric Oxide], in Myocardium (PMID 35130744)
- Ascorbic Acid inhibits the reaction [the compound results in increased positive regulation of catalase activity], in Testis (PMID 30240002)
- the compound results in increased positive regulation of catalase activity, in Testis (PMID 30240002)
- the compound results in increased positive regulation of cell death, in Testis, Germ Cells (PMID 30240002)
- the compound inhibits the reaction [Isoproterenol results in increased positive regulation of nitric oxide biosynthetic process], in Myocardium (PMID 32007421)
- the compound inhibits the reaction [Isoproterenol results in increased protein oxidation], in Myocardium (PMID 32007421)
- the compound inhibits the reaction [Isoproterenol results in increased protein oxidation] (PMID 35130744)
- Ascorbic Acid inhibits the reaction [the compound results in decreased spermatogenesis], in Testis (PMID 30240002)
- the compound results in decreased spermatogenesis, in Testis (PMID 30240002)
- the compound promotes the reaction [Acetylcholine results in increased vasodilation], in Arteries (PMID 15044186)
- [Fusidic Acid results in decreased xenobiotic metabolic process] which results in increased abundance of the compound, in Serum (PMID 26888941)

Compound: Rosuvastatin Calcium (MeSH D000068718)
